ergosta-4,6,8(14),22-tetraen-3-one
Homo sapiens, Comparative Toxicogenomics Database, MeSH C015860

Interactions in context:
- ergosta-4,6,8(14),22-tetraen-3-one inhibits the reaction [AGT protein results in increased expression of ACTA2 protein] (PMID 28578904)
- ergosta-4,6,8(14),22-tetraen-3-one inhibits the reaction [AGT protein results in decreased expression of CDH1 protein] (PMID 28578904)
- ergosta-4,6,8(14),22-tetraen-3-one inhibits the reaction [AGT protein results in decreased expression of HMOX1 protein] (PMID 28578904)
- ergosta-4,6,8(14),22-tetraen-3-one inhibits the reaction [AGT protein results in decreased expression of NFE2L2 protein] (PMID 28578904)
- ergosta-4,6,8(14),22-tetraen-3-one inhibits the reaction [AGT protein results in decreased expression of NPHS2 protein] (PMID 28578904)
- ergosta-4,6,8(14),22-tetraen-3-one inhibits the reaction [AGT protein results in increased expression of CCL2 protein] (PMID 28578904)
- ergosta-4,6,8(14),22-tetraen-3-one inhibits the reaction [AGT protein results in increased expression of COL3A1 protein] (PMID 28578904)
- ergosta-4,6,8(14),22-tetraen-3-one inhibits the reaction [AGT protein results in increased expression of MMP7 protein] (PMID 28578904)
- ergosta-4,6,8(14),22-tetraen-3-one inhibits the reaction [AGT protein results in increased expression of PTGS2 protein] (PMID 28578904)
- ergosta-4,6,8(14),22-tetraen-3-one inhibits the reaction [AGT protein results in increased expression of SNAI1 protein] (PMID 28578904)
- ergosta-4,6,8(14),22-tetraen-3-one inhibits the reaction [AGT protein results in increased expression of VIM protein] (PMID 28578904)
